Data on one enzyme class from the literature (BRENDA) (part 3 of 6)
Reaction: alpha-D-glucose 6-phosphate = beta-D-fructofuranose 6-phosphate
Reaction and mechanism in Oryctolagus cuniculus: alpha-D-glucose 6-phosphate = beta-D-fructofuranose 6-phosphate (multistep catalytic mechanism, model including catalytically active amino acids) [Lee 2005]
Natural substrates and products in Oryctolagus cuniculus: D-glucose 6-phosphate -> D-fructose 6-phosphate (in the cytoplasm, it catalyzes the second step in glycolysis. Outside the cell, it serves as a nerve growth factor and cytokine) [Jeffery 2000]; the enzyme plays important roles in glycolysis and gluconeogenesis [Lee 2001]
Substrates and products in Oryctolagus cuniculus: Fructose 6-phosphate -> Glucose 6-phosphate (r) [Noltmann 1972]; Glucose 6-phosphate -> Fructose 6-phosphate (r) [Noltmann 1972]; Glucose 6-phosphate -> Fructose 6-phosphate [Simon 1986]; Fructose 6-phosphate -> Glucose 6-phosphate [Marchand 1989, Chenault 1994]; D-glucose 6-phosphate -> D-fructose 6-phosphate (the active site residues Lys58 and His388 might be involved in catalytic mechanism) [Jeffery 2000]; D-glucose 6-phosphate <=> D-fructose 6-phosphate (multistep catalytic mechanism is proposed: first the enzyme catalyzes ring opening to yield the open chain form of the substrate. Then isomerization proceeds via proton transfer between C2 and C1 of a cis-enediol(ate) intermediate to yield the open chain form of the product. His388 promotes ring opening by protonating the ring oxygen. Glu216 helps to position His388, and a water molecule that is held in position by Lys518 and Thr214 accepts a proton from the hydroxyl group at C2) [Lee 2001]
Inhibitors (-) in Oryctolagus cuniculus: 6-phosphogluconate [Noltmann 1972, Marchand 1989]; fructose 1,6-diphosphate [Noltmann 1972]; fructose 1-phosphate [Noltmann 1972]; suramin (no inhibition) [Marchand 1989]; D-Glucal 6-phosphate [Chenault 1994]; D-gluconate 6-phosphate [Jeffery 2000]
KM in Oryctolagus cuniculus: 0.01-0.17 mM for fructose 6-phosphate (muscle enzyme, values of 0.01 mM, 0.12 mM and 0.17 mM are determined by different authors) [Noltmann 1972]; 0.03-0.8 mM for glucose 6-phosphate (muscle enzyme, values of 0.03 mM, 0.31 mM and 0.8 mM are determined by different authors) [Noltmann 1972]; 0.1 mM for fructose 6-phosphate [Noltmann 1972]; 0.12 mM for fructose 6-phosphate (liver enzyme) [Noltmann 1972]; 0.21 mM for fructose 6-phosphate (erythrocyte enzyme, wild-type) [Noltmann 1972]; 0.6 mM for glucose 6-phosphate (liver enzyme) [Noltmann 1972]; 0.74 mM for fructose 6-phosphate (erythrocyte enzyme, mutant B9) [Noltmann 1972]; 0.1 mM for fructose 6-phosphate (glucose 6-phosphate, soluble enzyme) [Simon 1986]; 0.2 mM for fructose 6-phosphate (glucose 6-phosphate, immobilized enzyme) [Simon 1986]; 0.119 mM for fructose 6-phosphate [Marchand 1989]
Localisation in Oryctolagus cuniculus: cytoplasm [Jeffery 2000]
Source tissue in Oryctolagus cuniculus: liver [Noltmann 1972]; muscle (skeletal) [Noltmann 1972]; muscle [Simon 1986, Marchand 1989, Chenault 1994]
Subunits in Oryctolagus cuniculus: dimer (2 * 60000-70000, SDS-PAGE, SDS velocity centrifugation, maleic anhydride velocity and equilibrium sedimentation, urea velocity sedimentation, propionic acid velocity sedimentation guanidine-HCl velocity and equilibrium sedimentation) [Noltmann 1972]; dimer (the enzyme is a dimer with two alpha/beta-sandwich domains in each subunit) [Jeffery 2000]
Molecular weight in Oryctolagus cuniculus: 130000-140000 Da [Noltmann 1972]
pH optimum in Oryctolagus cuniculus: 8 (soluble and immobilized enzyme) [Simon 1986]; 7-9.5 [Marchand 1989]
pH range in Oryctolagus cuniculus: 6-10 (pH 6.0: about 70% of maximal activity of soluble enzyme, about 30% of maximal activity of immobilized enzyme) [Simon 1986]
Temperature optimum in Oryctolagus cuniculus: 50 °C (immobilized enzyme) [Simon 1986]; 50-55 °C (soluble enzyme) [Simon 1986]
Temperature range in Oryctolagus cuniculus: 30-60 °C (30°C: about 45% of maximal activity of immobilized enzyme, about 35% of maximal activity of soluble enzyme, 60°C: about 60% of maximal activity of immobilized enzyme, about 65% of maximal activity of immobilized enzyme) [Simon 1986]
pH stability in Oryctolagus cuniculus: 6 (immobilized enzyme: no marked change in the first few hours at different pH levels from pH 6.0-9.0, after a longer incubation the highest stability is measured at pH 6.0) [Simon 1986]; 8 (highest stability of soluble enzyme) [Simon 1986]
Thermal stability in Oryctolagus cuniculus: 45 °C (soluble enzyme, t1/2: 42 min. Immobilized enzyme, t1/2: 82 min) [Simon 1986]; 50 °C (soluble enzyme, t1/2: 12 min. Immobilized enzyme, t1/2: 10 min) [Simon 1986]; 55 °C (soluble enzyme, t1/2: 2 min. Immobilized enzyme, t1/2: 1 min) [Simon 1986]
Stability in Oryctolagus cuniculus: immobilization increases the stability against urea [Simon 1986]
Storage in Oryctolagus cuniculus: 8-10°C, storage stability of enzyme immobilized on different carriers, overview [Simon 1986]
Crystal structure in Oryctolagus cuniculus: enzyme complexed with the competitive inhibitor D-gluconate 6-phosphate, X-ray crystallography at 2.5 A resolution [Jeffery 2000]; hanging drop vapor diffusion method, X-ray crystal structure of the enzyme complexed with the cyclic form of its substrate, D-fructose 6-phosphate, at 2.1 A resolution [Lee 2001]; in complex with D-sorbitol 6-phosphate [Lee 2005]
Natural substrates and products in Triticum aestivum: probable role of the enzyme in starch biosynthesis in amyloplasts [Sangwan 1990]
Substrates and products in Triticum aestivum: Fructose 6-phosphate -> Glucose 6-phosphate (r) [Sangwan 1990, Sangwan 1987, Sangwan 1989]; Glucose 6-phosphate -> Fructose 6-phosphate (r) [Sangwan 1990, Sangwan 1987, Sangwan 1989]
Inhibitors (-) in Triticum aestivum: 6-phosphogluconate [Sangwan 1990, Sangwan 1989]; 6-phosphogluconate (competitive) [Sangwan 1987]; ribose 5-phosphate [Sangwan 1987, Sangwan 1989]; ribulose 5-phosphate [Sangwan 1987, Sangwan 1989]; Cd2+ [Sangwan 1989]; Hg2+ [Sangwan 1989]; Maleate (10 mM, 50% inhibition) [Sangwan 1989]; malonate (10 mM, 15% inhibition) [Sangwan 1989]; Mn2+ [Sangwan 1989]; Ni2+ [Sangwan 1989]; oxaloacetate (10 mM, 25% inhibition) [Sangwan 1989]; oxoglutarate (10 mM, 20% inhibition) [Sangwan 1989]; Sr2+ [Sangwan 1989]; Zn2+ [Sangwan 1989]
Ki in Triticum aestivum: 10 mM for Maleate [Sangwan 1989]
KM in Triticum aestivum: the pH-value has a great influence on the Km-value for fructose 6-phosphate [Sangwan 1990]; 0.12 mM for fructose 6-phosphate (fructose 6-phosphate, at pH 8.6) [Sangwan 1990]; 0.44 mM for glucose 6-phosphate (at pH 8.6) [Sangwan 1990]; 0.12 mM for fructose 6-phosphate (fructose 6-phosphate, enzyme form PGI II) [Sangwan 1987]; 0.17 mM for fructose 6-phosphate (enzyme form PGI I) [Sangwan 1987]; 0.44 mM for glucose 6-phosphate (glucose 6-phosphate, enzyme form PGI I and PGI II) [Sangwan 1987]; 0.18 mM for fructose 6-phosphate [Sangwan 1989]; 0.44 mM for glucose 6-phosphate (glucose 6-phosphate) [Sangwan 1989]
Localisation in Triticum aestivum: amyloplast [Sangwan 1990]; amyloplast (enzyme form PGI II) [Sangwan 1987]; cytosol [Sangwan 1987]
Source tissue in Triticum aestivum: endosperm [Sangwan 1990, Sangwan 1987]; endosperm (immature) [Sangwan 1989]
Molecular weight in Triticum aestivum: 130000 Da (gel filtration) [Sangwan 1990, Sangwan 1989]
pH optimum in Triticum aestivum: 8.6 [Sangwan 1990]; 8.1 (enzyme PGI I) [Sangwan 1987]; 8.6 (enzyme form PGI II) [Sangwan 1987]; 8.1 (Tris-maleate buffer) [Sangwan 1989]
Thermal stability in Triticum aestivum: 40 °C (15 min, stable) [Sangwan 1990]; 55 °C (15 min, 50% loss of activity) [Sangwan 1990]; 45 °C (15 min, enzyme form PGI I, 50% loss of activity) [Sangwan 1987]; 55 °C (15 min, complete loss of activity) [Sangwan 1987]; 55 °C (50% loss of activity, enzyme form PGI II) [Sangwan 1987]; 60 °C (15 min, 90% loss of activity) [Sangwan 1987]
Storage in Triticum aestivum: 4°C, stable for more than 1 month [Sangwan 1990, Sangwan 1987]
Purification in Triticum aestivum: 2 enzyme forms PGI I and PGI II [Sangwan 1987]
Substrates and products in Mycobacterium tuberculosis: D-glucose 6-phosphate <=> D-fructose 6-phosphate [Mathur 2005]; D-fructose 6-phosphate -> D-glucose 6-phosphate [Mathur 2007b]; D-glucose 6-phosphate -> D-fructose 6-phosphate [Anand 2010]
Metals and ions in Mycobacterium tuberculosis: no requirement for Na+, K+, Mg2+, Ca2+ [Mathur 2005]
Inhibitors (-) in Mycobacterium tuberculosis: gluconate 6-phosphate [Mathur 2005]; not inhibitory: EDTA [Mathur 2005]; 6-phosphogluconate (pH 7.6, 25°C) [Mathur 2007b]
Ki in Mycobacterium tuberculosis: 0.8 mM for gluconate 6-phosphate (pH 7.6, 22°C) [Mathur 2005]
KM in Mycobacterium tuberculosis: 0.318 mM for D-fructose 6-phosphate (pH 7.6, 22°C) [Mathur 2005]; 0.27 mM for D-fructose 6-phosphate (pH 7.6, 25°C) [Mathur 2007b]
Specific activity in Mycobacterium tuberculosis: 617.7 µmol/min/mg (pH 7.6, 22°C) [Mathur 2005]
Function in Mycobacterium tuberculosis: physiological function (phosphoglucose isomerase plays a key role in both glycolysis and gluconeogenesis inside the cell, whereas outside the cell it exhibits cytokine properties. The enzyme also acts as an autocrine motility factor, a neuroleukin agent and a differentiation and maturation mediator) [Anand 2010]
Localisation in Mycobacterium tuberculosis: soluble [Mathur 2005]
Variants in Mycobacterium tuberculosis: recombinant enzyme carrying His-tag shows enzymatic acitivity equal to native enzyme [Mathur 2007b]; G157Y (the mutation results in a complete loss of activity) [Anand 2010]; T211A (the mutant shows decreased activity with higher Km compared with that of the wild type protein) [Anand 2010]
Subunits in Mycobacterium tuberculosis: dimer (2 * 61450, mass spectrometry, 2 * 61000, SDS-PAGE) [Mathur 2005]; homodimer (x-ray crystallography) [Anand 2010]
Molecular weight in Mycobacterium tuberculosis: 61000 Da (2 * 61450, mass spectrometry, 2 * 61000, SDS-PAGE) [Mathur 2005]; 61450 Da (2 * 61450, mass spectrometry, 2 * 61000, SDS-PAGE) [Mathur 2005]; 120000 Da (gel filtration) [Mathur 2005]
pH optimum in Mycobacterium tuberculosis: 7.6 [Mathur 2005]; 7.6-9 [Mathur 2007b]
Thermal stability in Mycobacterium tuberculosis: 50 °C (30 min, no loss of activity) [Mathur 2005]; 55 °C (30 min, complete inactivation) [Mathur 2005]; 55 °C (stable up to) [Mathur 2007b]
Crystal structure in Mycobacterium tuberculosis: resolution of 2.8 A, space group I212121 [Mathur 2007a]; hanging drop vapor diffusion method, using 1.2 M ammonium sulfate pH 8.5 (0.1 M HEPES) and 5% (v/v) glycerol at 10°C [Anand 2010]
Cloning in Mycobacterium tuberculosis: expression in Escherichia coli [Mathur 2007a]
Purification in Mycobacterium tuberculosis: overexpression in Escherichia coli [Mathur 2005]; recombinant protein [Mathur 2007a]; recombinant enzyme with His-tag. Rapid purification by Ni-NTA affinity chromatography with 80% yield [Mathur 2007b]; Ni-NTA column chromatography [Anand 2010]
Application in Mycobacterium tuberculosis: analysis (development of a bioautographic assay based on thin layer chromatography for inhibition of PDI by phosphoenolpyruvate. The detection limit for phosphoenolpyruvate as an inhibitor of PGI is 226 microg per spot/zone) [Paradowska 2016]
Substrates and products in Thermococcus litoralis: fructose 6-phosphate <=> D-glucose 6-phosphate [Jeong 2003]
Metals and ions in Thermococcus litoralis: Fe2+ (10 mM, 37°C, 156% enhancement of the activity of the wild-type enzyme, mutant enzymes H89A, H91A, E98V and H137A do not contain iron or zinc) [Jeong 2003]; Iron (wild-type enzyme contains 1.25 mol iron per mol of dimer, mutant enzymes H89A, H91A, E98V and H137A do not contain iron or zinc) [Jeong 2003]; Zinc (wild-type enzyme contains 0.24 mol zinc per mol of dimer) [Jeong 2003]
Inhibitors (-) in Thermococcus litoralis: Cd2+ (10 mM, 96% inhibition, D-fructose 6-phosphate as substrate) [Jeong 2003]; Co2+ (10 mM, 59% inhibition, D-fructose 6-phosphate as substrate) [Jeong 2003]; Cu2+ (10 mM, 96% inhibition, D-fructose 6-phosphate as substrate) [Jeong 2003]; D-fructose 1,6-bisphosphate [Jeong 2003]; D-Fructose 1-phosphate [Jeong 2003]; D-gluconate 6-phosphate [Jeong 2003]; D-mannose 6-phosphate [Jeong 2003]; EDTA (10 mM, 78% inhibition, D-fructose 6-phosphate as substrate) [Jeong 2003]; K+ (10 mM, 18% inhibition, D-fructose 6-phosphate as substrate) [Jeong 2003]; Mn2+ (10 mM, 18% inhibition, D-fructose 6-phosphate as substrate) [Jeong 2003]; Ni2+ (10 mM, 84% inhibition, D-fructose 6-phosphate as substrate) [Jeong 2003]; Zn2+ (10 mM, 89% inhibition, D-fructose 6-phosphate as substrate) [Jeong 2003]
Ki in Thermococcus litoralis: 0.38 mM for D-gluconate 6-phosphate (50°C, pH 7.5, D-fructose 6-phosphate as substrate) [Jeong 2003]; 2.3 mM for D-mannose 6-phosphate (50°C, pH 7.5, D-fructose 6-phosphate as substrate) [Jeong 2003]; 4 mM for D-Fructose 1-phosphate (50°C, pH 7.5, D-fructose 6-phosphate as substrate) [Jeong 2003]; 12 mM for D-fructose 1,6-bisphosphate (50°C, pH 7.5, D-fructose 6-phosphate as substrate) [Jeong 2003]
KM in Thermococcus litoralis: 0.59 mM for D-fructose 6-phosphate (50°C, pH 7.5, mutant enzyme E89V) [Jeong 2003]; 1.4 mM for D-fructose 6-phosphate (50°C, pH 7.5, mutant enzyme H137A) [Jeong 2003]; 1.7 mM for D-fructose 6-phosphate (50°C, pH 7.5, wild-type enzyme) [Jeong 2003]; 2.1 mM for D-fructose 6-phosphate (50°C, pH 7.5, mutant enzyme H91A) [Jeong 2003]; 3.5 mM for D-fructose 6-phosphate (50°C, pH 7.5, mutant enzyme H89A) [Jeong 2003]; 11.7 mM for D-glucose 6-phosphate (50°C, pH 7.5, wild-type enzyme) [Jeong 2003]
kcat in Thermococcus litoralis: 0.0003 s-1 for D-fructose 6-phosphate (50°C, pH 7.5, mutant enzyme E98V) [Jeong 2003]; 0.021 s-1 for D-fructose 6-phosphate (50°C, pH 7.5, mutant enzyme H89A) [Jeong 2003]; 0.34 s-1 for D-fructose 6-phosphate (50°C, pH 7.5, mutant enzyme H137A) [Jeong 2003]; 0.5 s-1 for D-fructose 6-phosphate (50°C, pH 7.5, mutant enzyme H91A) [Jeong 2003]; 26 s-1 for D-fructose 6-phosphate (50°C, pH 7.5, wild-type enzyme) [Jeong 2003]; 42 s-1 for D-glucose 6-phosphate (50°C, pH 7.5, wild-type enzyme) [Jeong 2003]
Specific activity in Thermococcus litoralis: 47.3 µmol/min/mg (formation of D-glucose 6-phosphate) [Jeong 2003]
Variants in Thermococcus litoralis: E98V (the ratio of turnover number and Km-value is 31373fold lower than that of the wild-type enzyme. The absorption maximum at 420 nm as found in wild-type enzyme is completely lost. Mutant enzyme does not contain iron or zinc or other metal) [Jeong 2003]; H137A (the ratio of turnover number and Km-value is 66.7fold lower than that of the wild-type enzyme. The absorption maximum at 420 nm as found in wild-type enzyme is completely lost. Mutant enzyme does not contain iron or zinc or other metal) [Jeong 2003]; H89A (the ratio of turnover number and Km-value is 2712fold lower than that of the wild-type enzyme. The absorption maximum at 420 nm as found in wild-type enzyme is completely lost. Mutant enzyme does not contain iron or zinc or other metal) [Jeong 2003]; H91A (the ratio of turnover number and Km-value is 66.7fold lower than that of the wild-type enzyme. The absorption maximum at 420 nm as found in wild-type enzyme is completely lost. Mutant enzyme does not contain iron or zinc or other metal) [Jeong 2003]
Cloning in Thermococcus litoralis: overexpression in Escherichia coli [Jeong 2003]
Substrates and products in Acetivibrio thermocellus: D-glucose 6-phosphate -> D-fructose 6-phosphate [Myung 2011]
KM in Acetivibrio thermocellus: 1.02 mM for D-glucose 6-phosphate (cellulose-binding module-phosphoglucose isomerase, in 100 mM HEPES, 10 mM Mg2+ and 0.5 mM Mn2+, pH 7.5, 37°C) [Myung 2011]; 1.53 mM for D-glucose 6-phosphate (avicel-cellulose-binding module-phosphoglucose isomerase, in 100 mM HEPES, 10 mM Mg2+ and 0.5 mM Mn2+, pH 7.5, 37°C) [Myung 2011]; 1.65 mM for D-glucose 6-phosphate (avicel-cellulose-binding module-phosphoglucose isomerase, in 100 mM HEPES, 10 mM Mg2+ and 0.5 mM Mn2+, pH 7.5, 60°C) [Myung 2011]; 1.86 mM for D-glucose 6-phosphate (cellulose-binding module-phosphoglucose isomerase, in 100 mM HEPES, 10 mM Mg2+ and 0.5 mM Mn2+, pH 7.5, 60°C) [Myung 2011]; 1.9 mM for D-glucose 6-phosphate (free enzyme, in 100 mM HEPES, 10 mM Mg2+ and 0.5 mM Mn2+, pH 7.5, 37°C) [Myung 2011]; 2.11 mM for D-glucose 6-phosphate (immobilized-cellulose-binding module-phosphoglucose isomerase, in 100 mM HEPES, 10 mM Mg2+ and 0.5 mM Mn2+, pH 7.5, 37°C) [Myung 2011]; 2.43 mM for D-glucose 6-phosphate (immobilized-cellulose-binding module-phosphoglucose isomerase, in 100 mM HEPES, 10 mM Mg2+ and 0.5 mM Mn2+, pH 7.5, 60°C) [Myung 2011]; 2.89 mM for D-glucose 6-phosphate (free enzyme, in 100 mM HEPES, 10 mM Mg2+ and 0.5 mM Mn2+, pH 7.5, 60°C) [Myung 2011]
kcat in Acetivibrio thermocellus: 729 s-1 for D-glucose 6-phosphate (cellulose-binding module-phosphoglucose isomerase, in 100 mM HEPES, 10 mM Mg2+ and 0.5 mM Mn2+, pH 7.5, 37°C) [Myung 2011]; 929 s-1 for D-glucose 6-phosphate (free enzyme, in 100 mM HEPES, 10 mM Mg2+ and 0.5 mM Mn2+, pH 7.5, 37°C) [Myung 2011]; 946 s-1 for D-glucose 6-phosphate (avicel-cellulose-binding module-phosphoglucose isomerase, in 100 mM HEPES, 10 mM Mg2+ and 0.5 mM Mn2+, pH 7.5, 37°C) [Myung 2011]; 1091 s-1 for D-glucose 6-phosphate (immobilized-cellulose-binding module-phosphoglucose isomerase, in 100 mM HEPES, 10 mM Mg2+ and 0.5 mM Mn2+, pH 7.5, 37°C) [Myung 2011]; 2009 s-1 for D-glucose 6-phosphate (avicel-cellulose-binding module-phosphoglucose isomerase, in 100 mM HEPES, 10 mM Mg2+ and 0.5 mM Mn2+, pH 7.5, 60°C) [Myung 2011]; 2198 s-1 for D-glucose 6-phosphate (immobilized-cellulose-binding module-phosphoglucose isomerase, in 100 mM HEPES, 10 mM Mg2+ and 0.5 mM Mn2+, pH 7.5, 60°C) [Myung 2011]; 2433 s-1 for D-glucose 6-phosphate (cellulose-binding module-phosphoglucose isomerase, in 100 mM HEPES, 10 mM Mg2+ and 0.5 mM Mn2+, pH 7.5, 60°C) [Myung 2011]; 2765 s-1 for D-glucose 6-phosphate (free enzyme, in 100 mM HEPES, 10 mM Mg2+ and 0.5 mM Mn2+, pH 7.5, 60°C) [Myung 2011]
kcat/KM in Acetivibrio thermocellus: 489 mM-1 s-1 for D-glucose 6-phosphate (free enzyme, in 100 mM HEPES, 10 mM Mg2+ and 0.5 mM Mn2+, pH 7.5, 37°C) [Myung 2011]; 517 mM-1 s-1 for D-glucose 6-phosphate (immobilized-cellulose-binding module-phosphoglucose isomerase, in 100 mM HEPES, 10 mM Mg2+ and 0.5 mM Mn2+, pH 7.5, 37°C) [Myung 2011]; 618 mM-1 s-1 for D-glucose 6-phosphate (avicel-cellulose-binding module-phosphoglucose isomerase, in 100 mM HEPES, 10 mM Mg2+ and 0.5 mM Mn2+, pH 7.5, 37°C) [Myung 2011]; 715 mM-1 s-1 for D-glucose 6-phosphate (cellulose-binding module-phosphoglucose isomerase, in 100 mM HEPES, 10 mM Mg2+ and 0.5 mM Mn2+, pH 7.5, 37°C) [Myung 2011]; 906 mM-1 s-1 for D-glucose 6-phosphate (immobilized-cellulose-binding module-phosphoglucose isomerase, in 100 mM HEPES, 10 mM Mg2+ and 0.5 mM Mn2+, pH 7.5, 60°C) [Myung 2011]; 957 mM-1 s-1 for D-glucose 6-phosphate (free enzyme, in 100 mM HEPES, 10 mM Mg2+ and 0.5 mM Mn2+, pH 7.5, 60°C) [Myung 2011]; 1218 mM-1 s-1 for D-glucose 6-phosphate (avicel-cellulose-binding module-phosphoglucose isomerase, in 100 mM HEPES, 10 mM Mg2+ and 0.5 mM Mn2+, pH 7.5, 60°C) [Myung 2011]; 1308 mM-1 s-1 for D-glucose 6-phosphate (cellulose-binding module-phosphoglucose isomerase, in 100 mM HEPES, 10 mM Mg2+ and 0.5 mM Mn2+, pH 7.5, 60°C) [Myung 2011]
Function in Acetivibrio thermocellus: metabolism (phosphoglucose isomerase is a key enzyme in the glycolysis and glycogenesis pathways) [Myung 2011]
Subunits in Acetivibrio thermocellus: x * 49000, free enzyme, SDS-PAGE [Myung 2011]
Molecular weight in Acetivibrio thermocellus: 49000 Da (x * 49000, free enzyme, SDS-PAGE) [Myung 2011]
pH optimum in Acetivibrio thermocellus: 8 (free and immobilized enzyme, in HEPES and TAPS buffers) [Myung 2011]
pH range in Acetivibrio thermocellus: 7-9 (free and immobilized enzymes have approximately 75% and 40% of their maximum activity at pH 7.0 and pH 9.0) [Myung 2011]
Temperature optimum in Acetivibrio thermocellus: 60 °C (free and immobilized enzyme, at pH 7.5) [Myung 2011]
Temperature range in Acetivibrio thermocellus: 50-70 °C (free and immobilized enzymes retain about 90% of their maximum activity at 50°C and 70°C, but only about 40% of optimum activity is exhibited at 30°C) [Myung 2011]
Thermal stability in Acetivibrio thermocellus: 60 °C (free phosphoglucose isomerase is stable at a high protein concentration of 0.1 g/l (half-life of 180 h at 60°C) but deactivates rapidly at low concentrations (half-life at 60°C is 2.4 h at 0.001 g/l). Immobilized cellulose-binding module-phosphoglucose isomerase at a low concentration of 0.001 g/l has a half-life of 190 h, approximately 80fold of that of free phosphoglucose isomerase. Immobilized cellulose-binding module-phosphoglucose isomerase on regenerated amorphous cellulose is extremely stable at about 60°C, nearly independent of its mass concentration in bulk solution) [Myung 2011]
Stability in Acetivibrio thermocellus: phosphoglucose isomerase in Tris-HCl buffer has 30% lower observed activity than that in the HEPES buffer at pH 7.0. At working conditions (100 mM HEPES buffer (pH 7.5) containing 10 mM Mg2+ and 0.5 mM Mn2+ at 60°C), no significant activity is lost after 50 washings of immobilized cellulose-binding module-phosphoglucose isomerase [Myung 2011]
Cloning in Acetivibrio thermocellus: expressed in Escherichia coli BL21 Star (DE3) cells [Myung 2011]
Purification in Acetivibrio thermocellus: affinity adsorption on regenerated amorphous cellulose and intein cleavage or ethylene glycol elusion method [Myung 2011]
Natural substrates and products in Spinacia oleracea: enzyme of the oxidative pentose phosphate cycle [Schnarrenberger 1974]
Substrates and products in Spinacia oleracea: Fructose 6-phosphate -> Glucose 6-phosphate (r) [Schnarrenberger 1974, Backhausen 1997]; Glucose 6-phosphate -> Fructose 6-phosphate (r) [Schnarrenberger 1974, Backhausen 1997]; Fructose 6-phosphate -> Glucose 6-phosphate [Herbert 1982]
Inhibitors (-) in Spinacia oleracea: Zn2+ (plastid enzyme is completely inhibited by 5 mM, activity of cytosolic isoenzyme is reduced to 49% of untreated control) [Weeden 1982]; 3-phosphoglycerate [Backhausen 1997]; 6-phosphogluconate [Backhausen 1997]; dihydroxyacetone phosphate [Backhausen 1997]; erythrose 4-phosphate (competitive) [Backhausen 1997]; glyceraldehyde 3-phosphate [Backhausen 1997]; phosphate [Backhausen 1997]
KM in Spinacia oleracea: 0.3 mM for fructose 6-phosphate (isozyme 1 and 2) [Schnarrenberger 1974]; 5.9 mM for glucose 6-phosphate (isozyme 2) [Schnarrenberger 1974]; 8 mM for glucose 6-phosphate (isozyme 1) [Schnarrenberger 1974]; 0.48 mM for fructose 6-phosphate (chloroplastic isoenzyme) [Backhausen 1997]; 0.58 mM for glucose 6-phosphate (fructose 6-phosphate, cytosolic isoenzame) [Backhausen 1997]; 8 mM for glucose 6-phosphate (glucose 6-phosphate, cytosolic and chloroplastic isoenzyme) [Backhausen 1997]
Specific activity in Spinacia oleracea: 690 µmol/min/mg [Weeden 1982]
Localisation in Spinacia oleracea: chloroplast (isozyme 1) [Schnarrenberger 1974]; cytosol (isozyme 2) [Schnarrenberger 1974, Herbert 1982]; chloroplast [Weeden 1982]; cytosol [Weeden 1982]; chloroplast (stroma, isoenzyme PGI 1) [Backhausen 1997]; cytosol (isoenzyme PGI 2) [Backhausen 1997]
Source tissue in Spinacia oleracea: leaf (plastid and cytosolic isoenzyme) [Schnarrenberger 1974, Weeden 1982]; leaf [Herbert 1982, Backhausen 1997]
Subunits in Spinacia oleracea: dimer (2 * 61000, SDS-PAGE) [Herbert 1982]
Molecular weight in Spinacia oleracea: 120000 Da (isoenzyme 1 and 2, sedimentation velocity centrifugation) [Schnarrenberger 1974]; 125000 Da (cytosolic isoenzyme, gel filtration) [Weeden 1982]; 140000 Da (plastidic isoenzyme, gel filtration) [Weeden 1982]; 61000 Da (2 * 61000, SDS-PAGE) [Herbert 1982]; 120000 Da (native PAGE) [Herbert 1982]
Purification in Spinacia oleracea: cytosolic isoenzyme [Weeden 1982, Herbert 1982]; plastid isoenzyme [Weeden 1982]; cytosolic and stromal isoenzyme [Backhausen 1997]
Natural substrates and products in Thermococcus kodakarensis: D-fructose 6-phosphate <=> D-glucose 6-phosphate [Abbas 2013]; D-glucose 6-phosphate <=> D-fructose 6-phosphate [Abbas 2013]
Substrates and products in Thermococcus kodakarensis: D-fructose 6-phosphate -> D-glucose 6-phosphate [Abbas 2016]; D-fructose 6-phosphate <=> D-glucose 6-phosphate (the isomerization occurrs by a cis-enediol intermediate involving C-1 pro-R hydrogen of D-fructose 6-phosphate. The presence of metal electrophile to activate the carbonyl group is required not only for the hydride shift mechanism but also for the operation of an enediol process) [Abbas 2016]; the isomerization occurs by a cis-enediol intermediate involving the C-1 pro-R hydrogen atom of fructose 6-phosphate. The presence of a metal electrophile to activate the carbonyl group is required not only for the hydride shift mechanism but also for the operation of an enediol process [Abbas 2016]
Metals and ions in Thermococcus kodakarensis: Fe2+ (Fe2+ also enhances the enzyme activity but to a lesser extent than Zn2+) [Abbas 2013]; Mn2+ (Mn2+ also enhances the enzyme activity but to a lesser extent than Zn2+) [Abbas 2013]; Zn2+ (addition of Zn2+ ions remarkably enhances the enzyme activity (more than 3fold at 0.2 mM)) [Abbas 2013]; Zn2+ (meta-dependent phosphoglucose isomerase which requires Zn2+ for its activity. The presence of metal electrophile to activate the carbonyl group is required not only for the hydride shift mechanism but also for the operation of an enediol process) [Abbas 2016]; Zn2+ (the presence of a metal electrophile to activate the carbonyl group is required not only for the hydride shift mechanism but also for the operation of an enediol process) [Abbas 2016]
Inhibitors (-) in Thermococcus kodakarensis: EDTA (the enzyme activity is completely diminished when the enzyme is heated at 70°C in the presence of 10 mM EDTA. Complete restoration of the enzyme activity is observed when the enzyme is incubated at room temperature in the presence of Zn2+) [Abbas 2013]
KM in Thermococcus kodakarensis: 2.2 mM for D-fructose 6-phosphate (at pH 6.0 and 37°C) [Abbas 2013]
kcat in Thermococcus kodakarensis: 5 s-1 for D-fructose 6-phosphate (at pH 6.0 and 37°C) [Abbas 2013]
kcat/KM in Thermococcus kodakarensis: 2.27 mM-1 s-1 for D-fructose 6-phosphate (at pH 6.0 and 37°C) [Abbas 2013]
Specific activity in Thermococcus kodakarensis: 43 µmol/min/mg (with D-fructose 6-phosphate as substrate, at 90°C and pH 6.0) [Abbas 2013]
Subunits in Thermococcus kodakarensis: x * 24000, SDS-PAGE [Abbas 2013]; x * 24675, calculated from amino acid sequence [Abbas 2013]
Molecular weight in Thermococcus kodakarensis: 24000 Da (x * 24000, SDS-PAGE) [Abbas 2013]; 24675 Da (x * 24675, calculated from amino acid sequence) [Abbas 2013]
pH optimum in Thermococcus kodakarensis: 6 [Abbas 2013]
Temperature optimum in Thermococcus kodakarensis: 90 °C [Abbas 2013]
pI in Thermococcus kodakarensis: 5.1 (calculated from amino acid sequence) [Abbas 2013]
Thermal stability in Thermococcus kodakarensis: 90 °C (the enzyme exhibits a half-life of 40 min at 90°C) [Abbas 2013]
Cloning in Thermococcus kodakarensis: expressed in Escherichia coli BL21-CodonPlus(DE3)-RIL cells [Abbas 2013]
Purification in Thermococcus kodakarensis: heat precipitation and Resource Q column chromatography [Abbas 2013]

Enzyme: EC 5.3.1.9: glucose-6-phosphate isomerase.
Protein in Oryctolagus cuniculus: studied in [Noltmann 1972, Simon 1986, Marchand 1989, Chenault 1994]; GPI (Q9N1E2) [Jeffery 2000, Lee 2001, Lee 2005]
Names used in Oryctolagus cuniculus: autocrine motility factor [Jeffery 2000]; Neuroleukin [Jeffery 2000]
Protein in Triticum aestivum: studied in [Sangwan 1990, Sangwan 1987, Sangwan 1989]
Protein in Mycobacterium tuberculosis: studied in [Noltmann 1972, Mathur 2007a, Mathur 2007b]; expression in Escherichia coli [Mathur 2005]; pgi (P9WN69) [Anand 2010]; pgi (A5U0Y6) [Paradowska 2016]
Names used in Mycobacterium tuberculosis: PGI [Anand 2010]; Phosphoglucose isomerase [Anand 2010]
Protein in Thermococcus litoralis: pgiA (P84140) [Jeong 2003]
Protein in Acetivibrio thermocellus: studied in [Myung 2011]
Names used in Acetivibrio thermocellus: Phosphoglucose isomerase [Myung 2011]
Protein in Spinacia oleracea: plastid and cytosolic isoenzyme [Schnarrenberger 1974, Weeden 1982]; studied in [Herbert 1982, Backhausen 1997]
Protein in Thermococcus kodakarensis: studied in [Abbas 2013]; pgiA (Q5JE38) [Abbas 2016]
Names used in Thermococcus kodakarensis: Phosphoglucose isomerase [Abbas 2013, Abbas 2016]; TK1111 [Abbas 2013]; PGI [Abbas 2016]; TK1111 (locus name) [Abbas 2016]

References:
[Noltmann 1972] Noltmann, E.A. Aldose-ketose isomerases (1972), The Enzymes, 3rd Ed. (Boyer, P. D. , ed. ), 6, 271-354.
[Schnarrenberger 1974] Schnarrenberger, C.; Oeser, A. Two isoenzymes of glucosephosphate isomerase from spinach leaves and their intracellular compartmentation (1974), Eur. J. Biochem., 45, 77-82.
[Weeden 1982] Weeden, N.F.; Gottlieb, L.D. Dissociation, reassociation, and purification of plastid and cytosolic phosphoglucose isomerase isozymes (1982), Plant Physiol., 69, 717-723.
[Herbert 1982] Herbert, M.; Schnarrenberger, C. Purification and subunit structure of glucosephosphate isomerase 2 from spinach leaves and immunochemical comparison with other isomerases (1982), Arch. Biochem. Biophys., 217, 452-459.
[Simon 1986] Simon, L.M.; Kotorman, M.; Szajani, B.; Boross, L. Preparation and characterization of immobilized glucose-phosphate isomerase (1986), Enzyme Microb. Technol., 8, 222-226.
[Sangwan 1990] Sangwan, R.S.; Singh.R. Characterization of amyloplastic phosphohexose isomerase from immature wheat (Triticum aestivum L.) endosperm (1990), Indian J. Biochem. Biophys., 27, 23-27.
[Sangwan 1987] Sangwan, R.S.; Singh, R. Purification and properties of multiple forms of phosphoglucoisomerase from immature wheat endosperm (1987), Indian J. Biochem. Biophys., 24, 83-87.
[Marchand 1989] Marchand, M.; Kooystra, U.; Wierenga, R.K.; Lambeir, A.M.; van Beeumen, J.; Opperdoes, F.R.; Michels, P.A.M. Glucosephosphate isomerase from Trypanosoma brucei. Cloning and characterization of the gene and analysis of the enzyme (1989), Eur. J. Biochem., 184, 455-464.
[Sangwan 1989] Sangwan, R.S.; Singh, R. Characterization of cytosolic phosphoglucoisomerase from immature wheat (Triticum aestivum L.) endosperm (1989), J. Biosci., 14, 47-54.
[Chenault 1994] Chenault, H.K.; Mandes, R.F. Selective inhibition of metabolic enzymes by enzymatically synthesized D-glucal-6-phosphate (1994), Bioorg. Med. Chem., 2, 627-629.
[Backhausen 1997] Backhausen, J.E.; Jöstingmeyer, P.; Scheibe, R. Competitive inhibition of spinach leaf phosphoglucose isomerase isoenzymes by erythrose 4-phosphate (1997), Plant Sci., 130, 121-131.
[Jeffery 2000] Jeffery, C.J.; Bahnson, B.J.; Chien, W.; Ringe, D.; Petsko, G.A. Crystal structure of rabbit phosphoglucose isomerase, a glycolytic enzyme that moonlights as neuroleukin, autocrine motility factor, and differentiation mediator (2000), Biochemistry, 39, 955-964.
[Lee 2001] Lee, J.H.; Chang, K.Z.; Patel, V.; Jeffery, C.J. Crystal structure of rabbit phosphoglucose isomerase complexed with its substrate D-fructose 6-phosphate (2001), Biochemistry, 40, 7799-7805.
[Jeong 2003] Jeong, J.J.; Fushinobu, S.; Ito, S.; Jeon, B.S.; Shoun, H.; Wakagi, T. Characterization of the cupin-type phosphoglucose isomerase from the hyperthermophilic archaeon Thermococcus litoralis (2003), FEBS Lett., 535, 200-204.
[Mathur 2005] Mathur, D.; Ahsan, Z.; Tiwari, M.; Garg, L.C. Biochemical characterization of recombinant phosphoglucose isomerase of Mycobacterium tuberculosis (2005), Biochem. Biophys. Res. Commun., 337, 626-632.
[Lee 2005] Lee, J.H.; Jeffery, C.J. The crystal structure of rabbit phosphoglucose isomerase complexed with D-sorbitol-6-phosphate, an analog of the open chain form of D-glucose-6-phosphate (2005), Protein Sci., 14, 727-734.
[Mathur 2007a] Mathur, D.; Anand, K.; Mathur, D.; Jagadish, N.; Suri, A.; Garg, L.C. Crystallization and preliminary X-ray characterization of phosphoglucose isomerase from Mycobacterium tuberculosis H37Rv (2007), Acta Crystallogr. Sect. F, 63, 353-355.
[Mathur 2007b] Mathur, D.; Garg, L.C. Functional phosphoglucose isomerase from Mycobacterium tuberculosis H37Rv: rapid purification with high yield and purity (2007), Protein Expr. Purif., 52, 373-378.
[Anand 2010] Anand, K.; Mathur, D.; Anant, A.; Garg, L.C. Structural studies of phosphoglucose isomerase from Mycobacterium tuberculosis H37Rv (2010), Acta Crystallogr. Sect. F, 66, 490-497.
[Myung 2011] Myung, S.; Zhang, X.Z.; Percival Zhang, Y.H. Ultra-stable phosphoglucose isomerase through immobilization of cellulose-binding module-tagged thermophilic enzyme on low-cost high-capacity cellulosic adsorbent (2011), Biotechnol. Prog., 27, 969-975.
[Abbas 2013] Abbas, S.; Rashid, N.; Aziz, I.; Akhtar, M. Molecular cloning and characterization of TK1111, a cupin-type phosphoglucose isomerase from Thermococcus kodakarensis (2013), Turk. J. Biochem., 38, 438-444.
[Abbas 2016] Abbas, S.; Mok, K.; Rashid, N.; Xie, Y.; Ruether, M.; OBrien, J.; Akhtar, M. NMR studies on mechanism of isomerisation of fructose 6-phosphate to glucose 6-phosphate catalysed by phosphoglucose isomerase from Thermococcus kodakarensis (2016), Bioorg. Chem., 66, 41-45 .
[Paradowska 2016] Paradowska, K.; Polak, B.; Chomicki, A.; Ginalska, G. Establishment of an effective TLC bioautographic method for the detection of Mycobacterium tuberculosis H37Ra phosphoglucose isomerase inhibition by phosphoenolpyruvate (2016), J. Enzyme Inhib. Med. Chem., 31, 1712-1717 .